# Non-receptor class dual specificity
Organism: Homo sapiens
Source: UniProt family, subfamily

Members (27):
DUSP1, DUSP10, DUSP11, DUSP12, DUSP13A, DUSP13B, DUSP14, DUSP15, DUSP16, DUSP18, DUSP19, DUSP2, DUSP21, DUSP22, DUSP23, DUSP26, DUSP28, DUSP29, DUSP3, DUSP4, DUSP5, DUSP6, DUSP7, DUSP8, DUSP9, PTPMT1, STYXL2